Ifna4: innate immunity interactions
Curated in InnateDB. Organism: Mus musculus.

- CREBBP interacts with Ifna4 (physical association; Ifna4 dna). chromatin immunoprecipitation assays, kidney cell line, PMID 16380379
- IRF3 interacts with Ifna4 (physical association; Ifna4 dna). unspecified method, PMID 9446577; chromatin immunoprecipitation assays, kidney cell line, PMID 16380379
- Ifna4 interacts with Irf3 (physical association; Ifna4 dna). electrophoretic mobility supershift assay, fibroblast, connective tissue, PMID 12242290
- Ifna4 interacts with Irf7 (physical association; Ifna4 dna). chromatin immunoprecipitation assays, dendritic cell, bone marrow, PMID 19557165
- Ifna4 interacts with Irf8 (physical association; Ifna4 dna). chromatin immunoprecipitation assays, dendritic cell, PMID 17702615; chromatin immunoprecipitation assays, dendritic cell, bone marrow, PMID 18055870
- Ifna4 interacts with Khsrp (translational regulation; Ifna4 rna). anti bait coimmunoprecipitation, fibroblast, embryo, PMID 21690298
- Irf5 interacts with Ifna4 (physical association; Ifna4 dna). chromatin immunoprecipitation assays, kidney cell line, PMID 18332133